Clec12a (MGI:MGI:3040968)
Organism: Mus musculus
Type: Gene Ontology causal activity model

Annotated activities:
- Clec12a acts causally upstream of or within regulation of immune response [sequence orthology: PMID 14739280]
- Clec12a has protein phosphatase binding [sequence orthology: PMID 14739280]
Other statements:
- Clec12a (located in cell surface) [sequence orthology: PMID 14739280]